Organism: Arabidopsis thaliana
Source: AGRIS AtRegNet

Targets (3):
- GUT2 (AT1G27440), Exostosin family protein: direct, Taylor-Teeples et al. 2014, PMID 25533953
- C4H (AT2G30490), cinnamate-4-hydroxylase: direct, Taylor-Teeples et al. 2014, PMID 25533953
- IRX9 (AT2G37090), Nucleotide-diphospho-sugar transferases superfamily protein: direct, Taylor-Teeples et al. 2014, PMID 25533953

Regulon: NF-YB10 regulon
Regulator gene: AT3G53340, nuclear factor Y, subunit B10
